Candidate Homo sapiens genes, from OCR of the figure and alias matching: INS, NEAT1, MAVS, SFPQ, TRAF3, TBK1, LNCATV, CTD, PRY, TRIM25
Candidate Mus musculus genes, from OCR of the figure and alias matching: Neat1, Mavs, Sfpq, Traf3, Tbk1, Trim25

Caption: LncRNAs regulates RLR-mediated IFN signaling. LncRNA NEAT1, lnczc3h7a, AVAN, and lncITPRIP-1 positively regulate IFN signaling through targeting proteins indicated in the figure. Lnc-Lsm3b, lncATV, and lncRHOXF1 negatively regulate IFN signaling by targeting RIG-I and RLRs. Five-sided star represents phosphorylation modification. LncRNA in blue represents negative regulators; lncRNA in red is positive regulators for IFN signaling.
Paper: Emerging Roles of lncRNAs Regulating RNA-Mediated Type-I Interferon Signaling Pathway. Xiaoxin Ji, et al. Front Immunol. 2022;13:811122. PMC8914027, F3
Pathway figure: Emerging Roles of lncRNAs Regulating RNA-Mediated Type-I Interferon Signaling Pathway
